Reaction: L-Homocysteine + 5-Methyltetrahydrofolate <-> L-Methionine + 5,6,7,8-Tetrahydrofolate (SABIO-RK)

Sus scrofa: methionine synthase (EC 2.1.1.13), Q9MYZ4. Source: Purification and kinetic mechanism of a mammalian methionine synthase from pig liver (PMID 7961628).
  L-Homocysteine + 5-Methyltetrahydrofolate => L-Methionine + 5,6,7,8-Tetrahydrofolate; tissue liver; rate law Sequential ordered Bi Bi; pH 7.2, 37 °C; Km(5-Methyltetrahydrofolate) 1.26e-05 ± 2e-06 M, concentration(L-Homocysteine) 0 to 0.001 M, kcat 5 s^-1, Kd(5-Methyltetrahydrofolate) 0.000142 ± 0.000119 M, concentration(5-Methyltetrahydrofolate) 0 to 0.000125 M, Vmax 9e-06 mol s^-1 g^-1, Km(L-Homocysteine) 2.16e-06 ± 1.56e-06 M
  5-Methyltetrahydrofolate + L-Homocysteine => L-Methionine + 5,6,7,8-Tetrahydrofolate; tissue liver; rate law Michaelis-Menten; pH 7.2, 37 °C; Km(5-Methyltetrahydrofolate) 1.68e-05 ± 2e-06 M, concentration(5-Methyltetrahydrofolate) 0 to 0.000125 M, concentration(L-Homocysteine) 0.0005 M, kcat 5 s^-1